MNXR122889: monoamine oxidase

Reaction: an aldehyde (MNXM277) + a primary amine (MNXM730110) + H2O2 (MNXM732620) = a monoamine (MNXM731503) + O2 (MNXM735438) + H2O (WATER)
Not balanced or not checked.
Compounds:
- an aldehyde (MNXM277; chebi:17478), CHO*, charge 0, SMILES [*]C=O
- a primary amine (MNXM730110; metacycM:Primary-Amines), CH4N*, charge 0, SMILES [*]CN
- H2O2 (MNXM732620; chebi:16240), H2O2, charge 0, SMILES [H]OO[H]
- a monoamine (MNXM731503; metacycM:Monoamines), C2H5N*2, charge 0, SMILES [*]CNC[*]
- O2 (MNXM735438; chebi:15379), O2, charge 0, SMILES O=O
- H2O (WATER; mnx:WATER), H2O, charge 0, SMILES [H]O[H]
EC numbers: 1.4.3.4 (monoamine oxidase)

The same reaction in each source database:
- MetaCyc RXN-9598: a monoamine + H2O + dioxygen => an aldehyde + a primary amine + hydrogen peroxide
